# ykkC-yxkD - Clostridiaceae

Organism: Clostridiaceae
Source: RegPrecise 3
Regulator type: RNA regulatory element
Genomes: Clostridium beijerincki NCIMB 8052 (3 genes); Clostridium perfringens ATCC 13124 (2 genes); Clostridium difficile 630 (2 genes); Clostridium sp. OhILAs (3 genes); Clostridium cellulolyticum H10 (1 genes); Clostridium botulinum A str. ATCC 3502 (1 genes); Clostridium kluyveri DSM 555 (1 genes); Clostridium bartlettii DSM 16795 (1 genes); Clostridium butyricum 5521 (2 genes)

Regulated gene orthologs, most conserved first:
- ykkD (Quaternary ammonium compound-resistance protein sugE): 5 of 9 genomes (Cbei_3445, CD0488, Ccel_2446, CKL_2463, CBY_1735)
- COG3382 (Solo B3/4 domain (OB-fold DNA/RNA-binding) of Phe-aaRS-beta): 4 of 9 genomes (Cbei_3447, CPF_1040, CD2392, Clos_1298)
- COG731 (Putative Fe-S oxidoreductase): 4 of 9 genomes (Cbei_3446, CPF_1039, Clos_1299, CBY_1736)
- pbuO (xanthine/uracil permease family protein): 1 of 9 genomes (Clos_0535)
- gntR (Transcriptional regulator, GntR family): 1 of 9 genomes (CLOBAR_00647)

Biological process: Multidrug resistance
Regulator family: RF00442
